MNXR187934: reaction in the MetaNetX namespace

Reaction: L-PHOSPHATIDATE (MNXM1107832) + ACP (MNXM740696) = 2-Acyl-sn-glycerol-3-phosphates (MNXM478412) + Acyl-[acyl-carrier protein] (MNXM729096)
Not balanced or not checked.

The same reaction in each source database:
- ModelSEED rxn48327: Acyl-[acyl-carrier protein] + 2-Acyl-sn-glycerol-3-phosphates = ACP + L-PHOSPHATIDATE
